Histone Deacetylase Inhibitors Interrupt HSP90•RASGRP1 and HSP90•CRAF Interactions to Upregulate BIM and Circumvent Drug Resistance in Lymphoma Cells
Histone Deacetylase Inhibitors Interrupt HSP90•RASGRP1 and HSP90•CRAF Interactions to Upregulate BIM and Circumvent Drug Resistance in Lymphoma Cells. Husheng Ding, et al. Leukemia. 2017 Jul;31(7):1593-1602. PMC5474223, F8

Under normal circumstances, RASGRP1 and CRAF are bound to the HSP90 chaperone complex, which stabilizes them and facilitates signaling through the MEK/ERK pathway to induce phosphorylation-dependent BIM degradation. Treatment with romidepsin shifts the equilibrium in favor of HSP90 acetylation, causing release and degradation of RASGRP1 and CRAF, inhibition of MEK/ERK signaling, elevation of BIM and apoptosis. Interventions performed in this paper to dissect the pathway (and the corresponding figures) are indicated.

Candidate Mus musculus genes, from OCR of the figure and alias matching: Rasgrp1, ras, Bcl2
